Small GTPase superfamily, Ras
Organism: Homo sapiens
Source: UniProt family, family

Members (26):
ERAS, HRAS, KRAS, MRAS, NKIRAS1, NKIRAS2, NRAS, RALA, RALB, RAP1A, RAP1B, RAP1BL, RAP2A, RAP2B, RAP2C, RASL10A, RASL10B, RASL11A, RASL11B, RASL12, RERG, RERGL, RIT1, RIT2, RRAS, RRAS2